Candidate Homo sapiens genes, from OCR of the figure and alias matching: SMAD2, SMAD3, SMAD4, SMAD5, SMAD1, GDF15, ERBB2, GFRAL, RET, MTOR

Caption: GDF15-mediates Smad and non-Smad signaling pathways. In the Smad pathways (left), GDF15 binding to TGFβRII activates ALK1/2/3/6 and ALK4/5/7, leading to the phosphorylation of Smad2/3 and Smad1/5/8. The phosphorylated Smads form complexes with Smad4 and thereby regulate gene transcription. In the non-Smad pathways (right), GDF15 exerts neuroprotective effects via PI3K/Akt/mTOR pathway and promotes intestinal inflammation through the TAK-1/NF-κB pathway. In addition, GFRAL interacts with RET receptors after binding to GDF15 to initiate ERK, Akt and PLCγ phosphorylation which induces anorexia. GDF15 also interacts with the receptor ErbB2 to activate the MAPK/ERK1/2 pathway and promote cancer cell proliferation. GDF15, growth differentiation factor 15; TGFβRII, type II transforming growth factor-β receptor; ALK, activin receptor-like kinase; PI3K, phosphoinositide 3-kinase; mTOR, mammalian target of rapamycin; TAK-1, transforming growth factor-β-activating kinase-1; NF-κB, nuclear factor-κB; GFRAL, glial cell-derived neurotrophic factor receptor α-like; RET, ret proto-oncogene; ERK, extracellular signal-regulated kinase; PLCγ, phospholipase C γ; ErbB2, epidermal growth factor receptor 2; MAPK, mitogen-activated protein kinase; p, phosphorylation.
Paper: Role of growth differentiation factor 15 in cancer cachexia (Review). Tingting Ling, et al. Oncol Lett. 2023 Nov;26(5):462. PMC10534279, F3
Pathway figure: Growth differentiation factor 15 in cancer cachexia (Review)
